iEcSMS35_1347: Transport, Outer Membrane Porin (part 2 of 2)
Organism: Escherichia coli SMS-3-5
271 reactions and 7 genes.

135. Glutathione (ox) transport via diffusion (extracellular to periplasm) (GTHOXtex)
   Oxidized glutathione [extracellular space] <=> Oxidized glutathione [periplasm]
   Genes: phoE [EcSMS35_0295] or ompF [EcSMS35_2191] or ompN [EcSMS35_1776] or ompC [EcSMS35_2364]

136. Glutathione transport via diffusion (extracellular to periplasm) (GTHRDtex)
   Reduced glutathione [extracellular space] <=> Reduced glutathione [periplasm]
   Genes: phoE [EcSMS35_0295] or ompF [EcSMS35_2191] or ompN [EcSMS35_1776] or ompC [EcSMS35_2364]

137. GTP transport via diffusion (extracellular to periplasm) (GTPtex)
   GTP [extracellular space] <=> GTP [periplasm]
   Genes: phoE [EcSMS35_0295] or ompF [EcSMS35_2191] or ompN [EcSMS35_1776] or ompC [EcSMS35_2364]

138. Mercury (Hg+2) transport via diffusion (extracellular to periplasm) (HG2tex)
   Mercury charged 2 [extracellular space] <=> Mercury charged 2 [periplasm]
   Genes: phoE [EcSMS35_0295] or ompF [EcSMS35_2191] or ompN [EcSMS35_1776] or ompC [EcSMS35_2364]

139. Glycerol-3-phosphate transport via diffusion (extracellular to periplasm) (GLYC3Ptex)
   Glycerol 3-phosphate [extracellular space] <=> Glycerol 3-phosphate [periplasm]
   Genes: phoE [EcSMS35_0295] or ompF [EcSMS35_2191] or ompN [EcSMS35_1776] or ompC [EcSMS35_2364]

140. Hydrogen peroxide transport via diffusion (external) (H2O2tex)
   Hydrogen peroxide [extracellular space] <=> Hydrogen peroxide [periplasm]
   Genes: phoE [EcSMS35_0295] or ompF [EcSMS35_2191] or ompN [EcSMS35_1776] or ompC [EcSMS35_2364]

141. H2O transport via diffusion (extracellular to periplasm) (H2Otex)
   H2O [extracellular space] <=> H2O [periplasm]
   Genes: ompA [EcSMS35_2163] or EcSMS35_4260 or ompC [EcSMS35_2364] or phoE [EcSMS35_0295] or ompG [EcSMS35_1803] or ompN [EcSMS35_1776] or ompF [EcSMS35_2191] (can also be spontaneous)

142. L-histidine transport via diffusion (extracellular to periplasm) (HIStex)
   L-Histidine [extracellular space] <=> L-Histidine [periplasm]
   Genes: phoE [EcSMS35_0295] or ompF [EcSMS35_2191] or ompN [EcSMS35_1776] or ompC [EcSMS35_2364]

143. L-homoserine transport via diffusion (extracellular to periplasm) (HOMtex)
   L-Homoserine [extracellular space] <=> L-Homoserine [periplasm]
   Genes: phoE [EcSMS35_0295] or ompF [EcSMS35_2191] or ompN [EcSMS35_1776] or ompC [EcSMS35_2364]

144. H2s transport via diffusion (extracellular to periplasm) (H2Stex)
   Hydrogen sulfide [extracellular space] <=> Hydrogen sulfide [periplasm]
   Genes: phoE [EcSMS35_0295] or ompF [EcSMS35_2191] or ompN [EcSMS35_1776] or ompC [EcSMS35_2364]

145. Hydrogen transport via diffusion (extracellular to periplasm) (H2tex)
   Hydrogen [extracellular space] <=> Hydrogen [periplasm]
   Genes: phoE [EcSMS35_0295] or ompF [EcSMS35_2191] or ompN [EcSMS35_1776] or ompC [EcSMS35_2364]

146. D-glycerate transport via diffusion (extracellular to periplasm) (GLYCAtex)
   (R)-Glycerate [extracellular space] <=> (R)-Glycerate [periplasm]
   Genes: phoE [EcSMS35_0295] or ompF [EcSMS35_2191] or ompN [EcSMS35_1776] or ompC [EcSMS35_2364]

147. 3-hydroxycinnamic acid transport via diffusion (extracellular to periplasm) (HCINNMtex)
   3-hydroxycinnamic acid [extracellular space] <=> 3-hydroxycinnamic acid [periplasm]
   Genes: phoE [EcSMS35_0295] or ompF [EcSMS35_2191] or ompN [EcSMS35_1776] or ompC [EcSMS35_2364]

148. 3-(3-hydroxyphenyl)propionate transport via diffusion (extracellular to periplasm) (HPPPNtex)
   3-(3-hydroxy-phenyl)propionate [extracellular space] <=> 3-(3-hydroxy-phenyl)propionate [periplasm]
   Genes: ompF [EcSMS35_2191] or ompN [EcSMS35_1776] or ompC [EcSMS35_2364] or phoE [EcSMS35_0295]

149. Hexanoate transport via diffusion (extracellular to periplasm) (HXAtex)
   Hexanoate (n-C6:0) [extracellular space] <=> Hexanoate (n-C6:0) [periplasm]
   Genes: ompC [EcSMS35_2364] or phoE [EcSMS35_0295] or ompF [EcSMS35_2191] or ompN [EcSMS35_1776]

150. Hypoxanthine transport via diffusion (extracellular to periplasm) (HYXNtex)
   Hypoxanthine [extracellular space] <=> Hypoxanthine [periplasm]
   Genes: phoE [EcSMS35_0295] or ompF [EcSMS35_2191] or ompN [EcSMS35_1776] or ompC [EcSMS35_2364]

151. Proton transport via diffusion (extracellular to periplasm) (Htex)
   H+ [extracellular space] <=> H+ [periplasm]
   Genes: ompF [EcSMS35_2191] or ompN [EcSMS35_1776] or ompC [EcSMS35_2364] or phoE [EcSMS35_0295]

152. L-idonate transport via diffusion (extracellular to periplasm) (IDONtex)
   L-Idonate [extracellular space] <=> L-Idonate [periplasm]
   Genes: phoE [EcSMS35_0295] or ompF [EcSMS35_2191] or ompN [EcSMS35_1776] or ompC [EcSMS35_2364]

153. Potassium transport via diffusion (extracellular to periplasm) (Ktex)
   Potassium [extracellular space] <=> Potassium [periplasm]
   Genes: phoE [EcSMS35_0295] or ompF [EcSMS35_2191] or ompN [EcSMS35_1776] or ompC [EcSMS35_2364]

154. L-isoleucine transport via diffusion (extracellular to periplasm) (ILEtex)
   L-Isoleucine [extracellular space] <=> L-Isoleucine [periplasm]
   Genes: phoE [EcSMS35_0295] or ompF [EcSMS35_2191] or ompN [EcSMS35_1776] or ompC [EcSMS35_2364]

155. L-lactate transport via diffusion (extracellular to periplasm) (L_LACtex)
   L-Lactate [extracellular space] <=> L-Lactate [periplasm]
   Genes: ompF [EcSMS35_2191] or ompN [EcSMS35_1776] or ompC [EcSMS35_2364] or phoE [EcSMS35_0295]

156. IMP transport via diffusion (extracellular to periplasm) (IMPtex)
   IMP [extracellular space] <=> IMP [periplasm]
   Genes: phoE [EcSMS35_0295] or ompF [EcSMS35_2191] or ompN [EcSMS35_1776] or ompC [EcSMS35_2364]

157. Indole transport via diffusion (extracellular to periplasm) (INDOLEtex)
   Indole [extracellular space] <=> Indole [periplasm]
   Genes: phoE [EcSMS35_0295] or ompF [EcSMS35_2191] or ompN [EcSMS35_1776] or ompC [EcSMS35_2364]

158. L-alanyl-D-glutamate transport via diffusion (extracellular to periplasm) (LALADGLUtex)
   L-alanine-D-glutamate [extracellular space] <=> L-alanine-D-glutamate [periplasm]
   Genes: ompC [EcSMS35_2364] or ompN [EcSMS35_1776] or phoE [EcSMS35_0295] or ompF [EcSMS35_2191]

159. L-alanyl-L-glutamate transport via diffusion (extracellular to periplasm) (LALALGLUtex)
   L-alanine-L-glutamate [extracellular space] <=> L-alanine-L-glutamate [periplasm]
   Genes: ompC [EcSMS35_2364] or ompN [EcSMS35_1776] or phoE [EcSMS35_0295] or ompF [EcSMS35_2191]

160. Inositol transport via diffusion (extracellular to periplasm) (INSTtex)
   Myo-Inositol [extracellular space] <=> Myo-Inositol [periplasm]
   Genes: phoE [EcSMS35_0295] or ompF [EcSMS35_2191] or ompN [EcSMS35_1776] or ompC [EcSMS35_2364]

161. Lactose transport via diffusion (extracellular to periplasm) (LCTStex)
   Lactose [extracellular space] <=> Lactose [periplasm]
   Genes: phoE [EcSMS35_0295] or ompF [EcSMS35_2191] or ompN [EcSMS35_1776] or ompC [EcSMS35_2364]

162. Isethionate transport via diffusion (extracellular to periplasm) (ISETACtex)
   Isethionic acid [extracellular space] <=> Isethionic acid [periplasm]
   Genes: phoE [EcSMS35_0295] or ompF [EcSMS35_2191] or ompN [EcSMS35_1776] or ompC [EcSMS35_2364]

163. Glycolate transport via diffusion (extracellular to periplasm) (GLYCLTtex)
   Glycolate [extracellular space] <=> Glycolate [periplasm]
   Genes: phoE [EcSMS35_0295] or ompF [EcSMS35_2191] or ompN [EcSMS35_1776] or ompC [EcSMS35_2364]

164. L-leucine transport via diffusion (extracellular to periplasm) (LEUtex)
   L-Leucine [extracellular space] <=> L-Leucine [periplasm]
   Genes: phoE [EcSMS35_0295] or ompF [EcSMS35_2191] or ompN [EcSMS35_1776] or ompC [EcSMS35_2364]

165. Lipoate transport via diffusion (extracellular to periplasm) (LIPOtex)
   Lipoate [extracellular space] <=> Lipoate [periplasm]
   Genes: ompN [EcSMS35_1776] or ompC [EcSMS35_2364] or ompF [EcSMS35_2191] or phoE [EcSMS35_0295]

166. Glycerol transport via diffusion (extracellular to periplasm) (GLYCtex)
   Glycerol [extracellular space] <=> Glycerol [periplasm]
   Genes: phoE [EcSMS35_0295] or ompF [EcSMS35_2191] or ompN [EcSMS35_1776] or ompC [EcSMS35_2364]

167. L-lysine transport via diffusion (extracellular to periplasm) (LYStex)
   L-Lysine [extracellular space] <=> L-Lysine [periplasm]
   Genes: phoE [EcSMS35_0295] or ompF [EcSMS35_2191] or ompN [EcSMS35_1776] or ompC [EcSMS35_2364]

168. L-Lyxose transport via diffusion (extracellular to periplasm) (LYXtex)
   L-Lyxose [extracellular space] <=> L-Lyxose [periplasm]
   Genes: phoE [EcSMS35_0295] or ompF [EcSMS35_2191] or ompN [EcSMS35_1776] or ompC [EcSMS35_2364]

169. D-Malate transport via diffusion (extracellular to periplasm) (MALDtex)
   D-Malate [extracellular space] <=> D-Malate [periplasm]
   Genes: ompC [EcSMS35_2364] or ompN [EcSMS35_1776] or phoE [EcSMS35_0295] or ompF [EcSMS35_2191]

170. Malate transport via diffusion (extracellular to periplasm) (MALtex)
   L-Malate [extracellular space] <=> L-Malate [periplasm]
   Genes: phoE [EcSMS35_0295] or ompF [EcSMS35_2191] or ompN [EcSMS35_1776] or ompC [EcSMS35_2364]

171. Mannose 6-phosphate transport via diffusion (extracellular to periplasm) (MAN6Ptex)
   D-Mannose 6-phosphate [extracellular space] <=> D-Mannose 6-phosphate [periplasm]
   Genes: phoE [EcSMS35_0295] or ompF [EcSMS35_2191] or ompN [EcSMS35_1776] or ompC [EcSMS35_2364]

172. 2-O-alpha-mannosyl-D-glycerate transport via diffusion (extracellular to periplasm) (MANGLYCtex)
   2(alpha-D-Mannosyl)-D-glycerate [extracellular space] <=> 2(alpha-D-Mannosyl)-D-glycerate [periplasm]
   Genes: phoE [EcSMS35_0295] or ompF [EcSMS35_2191] or ompN [EcSMS35_1776] or ompC [EcSMS35_2364]

173. D-mannose transport via diffusion (extracellular to periplasm) (MANtex)
   D-Mannose [extracellular space] <=> D-Mannose [periplasm]
   Genes: phoE [EcSMS35_0295] or ompF [EcSMS35_2191] or ompN [EcSMS35_1776] or ompC [EcSMS35_2364]

174. S-methyl-L-methionine transport via diffusion (extracellular to periplasm) (MMETtex)
   S-Methyl-L-methionine [extracellular space] <=> S-Methyl-L-methionine [periplasm]
   Genes: phoE [EcSMS35_0295] or ompF [EcSMS35_2191] or ompN [EcSMS35_1776] or ompC [EcSMS35_2364]

175. Glycine transport via diffusion (extracellular to periplasm) (GLYtex)
   Glycine [extracellular space] <=> Glycine [periplasm]
   Genes: phoE [EcSMS35_0295] or ompF [EcSMS35_2191] or ompN [EcSMS35_1776] or ompC [EcSMS35_2364]

176. Melibiose transport via diffusion (extracellular to periplasm) (MELIBtex)
   Melibiose [extracellular space] <=> Melibiose [periplasm]
   Genes: phoE [EcSMS35_0295] or ompF [EcSMS35_2191] or ompN [EcSMS35_1776] or ompC [EcSMS35_2364]

177. Methanol transport via diffusion (extracellular to periplasm) (MEOHtex)
   Methanol [extracellular space] <=> Methanol [periplasm]
   Genes: ompN [EcSMS35_1776] or ompF [EcSMS35_2191] or ompC [EcSMS35_2364] or phoE [EcSMS35_0295]

178. Mannitol transport via diffusion (extracellular to periplasm) (MNLtex)
   D-Mannitol [extracellular space] <=> D-Mannitol [periplasm]
   Genes: phoE [EcSMS35_0295] or ompF [EcSMS35_2191] or ompN [EcSMS35_1776] or ompC [EcSMS35_2364]

179. Manganese (Mn+2) transport via diffusion (extracellular to periplasm) (MNtex)
   Manganese [extracellular space] <=> Manganese [periplasm]
   Genes: phoE [EcSMS35_0295] or ompF [EcSMS35_2191] or ompN [EcSMS35_1776] or ompC [EcSMS35_2364]

180. D-methionine transport via diffusion (extracellular to periplasm) (METDtex)
   D-Methionine [extracellular space] <=> D-Methionine [periplasm]
   Genes: phoE [EcSMS35_0295] or ompF [EcSMS35_2191] or ompN [EcSMS35_1776] or ompC [EcSMS35_2364]

181. Molybdate transport via diffusion (extracellular to periplasm) (MOBDtex)
   Molybdate [extracellular space] <=> Molybdate [periplasm]
   Genes: phoE [EcSMS35_0295] or ompF [EcSMS35_2191] or ompN [EcSMS35_1776] or ompC [EcSMS35_2364]

182. L-methionine S-oxide diffusion (extracellular) (METSOX1tex)
   L-Methionine Sulfoxide [extracellular space] <=> L-Methionine Sulfoxide [periplasm]
   Genes: phoE [EcSMS35_0295] or ompF [EcSMS35_2191] or ompN [EcSMS35_1776] or ompC [EcSMS35_2364]

183. L-methionine R-oxide diffusion (extracellular) (METSOX2tex)
   L-methionine-R-sulfoxide [extracellular space] <=> L-methionine-R-sulfoxide [periplasm]
   Genes: phoE [EcSMS35_0295] or ompF [EcSMS35_2191] or ompN [EcSMS35_1776] or ompC [EcSMS35_2364]

184. L-methionine transport via diffusion (extracellular to periplasm) (METtex)
   L-Methionine [extracellular space] <=> L-Methionine [periplasm]
   Genes: phoE [EcSMS35_0295] or ompF [EcSMS35_2191] or ompN [EcSMS35_1776] or ompC [EcSMS35_2364]

185. Magnesium (Mg+2) transport via diffusion (extracellular to periplasm) (MG2tex)
   Magnesium [extracellular space] <=> Magnesium [periplasm]
   Genes: phoE [EcSMS35_0295] or ompF [EcSMS35_2191] or ompN [EcSMS35_1776] or ompC [EcSMS35_2364]

186. Methanesulfonate transport via diffusion (extracellular to periplasm) (MSO3tex)
   Methanesulfonate [extracellular space] <=> Methanesulfonate [periplasm]
   Genes: phoE [EcSMS35_0295] or ompF [EcSMS35_2191] or ompN [EcSMS35_1776] or ompC [EcSMS35_2364]

187. Minocycline transport via diffusion (extracellular to periplasm) (MINCYCtex)
   Minocycline [extracellular space] <=> Minocycline [periplasm]
   Genes: ompN [EcSMS35_1776] or ompC [EcSMS35_2364] or ompF [EcSMS35_2191] or phoE [EcSMS35_0295]

188. Nitrious oxide transport via diffusion (extracellular to periplasm) (N2Otex)
   Nitrous oxide [extracellular space] <=> Nitrous oxide [periplasm]
   Genes: phoE [EcSMS35_0295] or ompF [EcSMS35_2191] or ompN [EcSMS35_1776] or ompC [EcSMS35_2364]

189. Nicotinic acid transport via diffusion (extracellular to periplasm) (NACtex)
   Nicotinate [extracellular space] <=> Nicotinate [periplasm]
   Genes: phoE [EcSMS35_0295] or ompF [EcSMS35_2191] or ompN [EcSMS35_1776] or ompC [EcSMS35_2364]

190. GMP transport via diffusion (extracellular to periplasm) (GMPtex)
   GMP [extracellular space] <=> GMP [periplasm]
   Genes: ompN [EcSMS35_1776] or ompC [EcSMS35_2364] or phoE [EcSMS35_0295] or ompF [EcSMS35_2191]

191. Nitrite transport via diffusion (extracellular to periplasm) (NO2tex)
   Nitrite [extracellular space] <=> Nitrite [periplasm]
   Genes: phoE [EcSMS35_0295] or ompF [EcSMS35_2191] or ompN [EcSMS35_1776] or ompC [EcSMS35_2364]

192. Nitrate transport via diffusion (extracellular to periplasm) (NO3tex)
   Nitrate [extracellular space] <=> Nitrate [periplasm]
   Genes: ompN [EcSMS35_1776] or phoE [EcSMS35_0295] or ompF [EcSMS35_2191] or ompC [EcSMS35_2364]

193. Sodium transport via diffusion (extracellular to periplasm) (NAtex)
   Sodium [extracellular space] <=> Sodium [periplasm]
   Genes: phoE [EcSMS35_0295] or ompF [EcSMS35_2191] or ompN [EcSMS35_1776] or ompC [EcSMS35_2364]

194. Nitric oxide transport via diffusion (extracellular to periplasm) (NOtex)
   Nitric oxide [extracellular space] <=> Nitric oxide [periplasm]
   Genes: phoE [EcSMS35_0295] or ompF [EcSMS35_2191] or ompN [EcSMS35_1776] or ompC [EcSMS35_2364]

195. Ammonia transport via diffusion (extracellular to periplasm) (NH4tex)
   Ammonium [extracellular space] <=> Ammonium [periplasm]
   Genes: phoE [EcSMS35_0295] or ompF [EcSMS35_2191] or ompN [EcSMS35_1776] or ompC [EcSMS35_2364]

196. Nickel transport via diffusion (extracellular to periplasm) (NI2tex)
   Nickel [extracellular space] <=> Nickel [periplasm]
   Genes: phoE [EcSMS35_0295] or ompF [EcSMS35_2191] or ompN [EcSMS35_1776] or ompC [EcSMS35_2364]

197. NMN transport via diffusion (extracellular to periplasm) (NMNtex)
   NMN [extracellular space] <=> NMN [periplasm]
   Genes: phoE [EcSMS35_0295] or ompF [EcSMS35_2191] or ompN [EcSMS35_1776] or ompC [EcSMS35_2364]

198. Superoxide anion transport via diffusion (extracellular to periplasm) (O2Stex)
   Superoxide anion [extracellular space] <=> Superoxide anion [periplasm]
   Genes: ompN [EcSMS35_1776] or ompC [EcSMS35_2364] or phoE [EcSMS35_0295] or ompF [EcSMS35_2191]

199. Oxygen transport via diffusion (extracellular to periplasm) (O2tex)
   O2 [extracellular space] <=> O2 [periplasm]
   Genes: phoE [EcSMS35_0295] or ompF [EcSMS35_2191] or ompN [EcSMS35_1776] or ompC [EcSMS35_2364]

200. Octanoate transport via diffusion (extracellular to periplasm) (OCTAtex)
   Octanoate (n-C8:0) [extracellular space] <=> Octanoate (n-C8:0) [periplasm]
   Genes: phoE [EcSMS35_0295] or ompF [EcSMS35_2191] or ompN [EcSMS35_1776] or ompC [EcSMS35_2364]

201. Phenethylacetaldehyde transport via diffusion (extracellular to periplasm) (PACALDtex)
   Phenylacetaldehyde [extracellular space] <=> Phenylacetaldehyde [periplasm]
   Genes: phoE [EcSMS35_0295] or ompF [EcSMS35_2191] or ompN [EcSMS35_1776] or ompC [EcSMS35_2364]

202. Ornithine transport via diffusion (extracellular to periplasm) (ORNtex)
   Ornithine [extracellular space] <=> Ornithine [periplasm]
   Genes: phoE [EcSMS35_0295] or ompF [EcSMS35_2191] or ompN [EcSMS35_1776] or ompC [EcSMS35_2364]

203. Orotate transport via diffusion (extracellular to periplasm) (OROTtex)
   Orotate [extracellular space] <=> Orotate [periplasm]
   Genes: ompC [EcSMS35_2364] or ompN [EcSMS35_1776] or ompF [EcSMS35_2191] or phoE [EcSMS35_0295]

204. Phenethylamine transport via diffusion (extracellular to periplasm) (PEAMNtex)
   Phenethylamine [extracellular space] <=> Phenethylamine [periplasm]
   Genes: phoE [EcSMS35_0295] or ompF [EcSMS35_2191] or ompN [EcSMS35_1776] or ompC [EcSMS35_2364]

205. 3-phenylpropionate transport via diffusion (extracellular to periplasm) (PPPNtex)
   Phenylpropanoate [extracellular space] <=> Phenylpropanoate [periplasm]
   Genes: phoE [EcSMS35_0295] or ompF [EcSMS35_2191] or ompN [EcSMS35_1776] or ompC [EcSMS35_2364]

206. Phosphonate transport via diffusion (extracellular to periplasm) (PPTtex)
   Phosphonate [extracellular space] <=> Phosphonate [periplasm]
   Genes: phoE [EcSMS35_0295] or ompF [EcSMS35_2191] or ompN [EcSMS35_1776] or ompC [EcSMS35_2364]

207. Pantothenate transport via diffusion (extracellular to periplasm) (PNTOtex)
   (R)-Pantothenate [extracellular space] <=> (R)-Pantothenate [periplasm]
   Genes: phoE [EcSMS35_0295] or ompF [EcSMS35_2191] or ompN [EcSMS35_1776] or ompC [EcSMS35_2364]

208. L-Prolinylglycine transport via diffusion (extracellular to periplasm) (PROGLYtex)
   L-Prolinylglycine [extracellular space] <=> L-Prolinylglycine [periplasm]
   Genes: phoE [EcSMS35_0295] or ompF [EcSMS35_2191] or ompN [EcSMS35_1776] or ompC [EcSMS35_2364]

209. Propanal transport via diffusion (extracellular to periplasm) (PPALtex)
   Propanal [extracellular space] <=> Propanal [periplasm]
   Genes: phoE [EcSMS35_0295] or ompF [EcSMS35_2191] or ompN [EcSMS35_1776] or ompC [EcSMS35_2364]

210. L-proline transport via diffusion (extracellular to periplasm) (PROtex)
   L-Proline [extracellular space] <=> L-Proline [periplasm]
   Genes: ompN [EcSMS35_1776] or ompC [EcSMS35_2364] or phoE [EcSMS35_0295] or ompF [EcSMS35_2191]

211. Propionate transport via diffusion (PPAtex)
   Propionate (n-C3:0) [extracellular space] <=> Propionate (n-C3:0) [periplasm]
   Genes: ompN [EcSMS35_1776] or ompF [EcSMS35_2191] or ompC [EcSMS35_2364] or phoE [EcSMS35_0295]

212. Psicoselysine transporter via diffusion (extracellular) (PSCLYStex)
   Psicoselysine [extracellular space] <=> Psicoselysine [periplasm]
   Genes: ompC [EcSMS35_2364] or ompN [EcSMS35_1776] or phoE [EcSMS35_0295] or ompF [EcSMS35_2191]

213. Phospho-L-serine transport via diffusion (extracellular to periplasm) (PSERtex)
   O-Phospho-L-serine [extracellular space] <=> O-Phospho-L-serine [periplasm]
   Genes: phoE [EcSMS35_0295] or ompF [EcSMS35_2191] or ompN [EcSMS35_1776] or ompC [EcSMS35_2364]

214. Putrescine transport via diffusion (extracellular to periplasm) (PTRCtex)
   Putrescine [extracellular space] <=> Putrescine [periplasm]
   Genes: phoE [EcSMS35_0295] or ompF [EcSMS35_2191] or ompN [EcSMS35_1776] or ompC [EcSMS35_2364]

215. Pyridoxamine transport via diffusion (extracellular) (PYDAMtex)
   Pyridoxamine [extracellular space] <=> Pyridoxamine [periplasm]
   Genes: ompC [EcSMS35_2364] or ompF [EcSMS35_2191] or ompN [EcSMS35_1776] or phoE [EcSMS35_0295]

216. Ribose transport via diffusion (extracellular to periplasm) (RIBtex)
   D-Ribose [extracellular space] <=> D-Ribose [periplasm]
   Genes: phoE [EcSMS35_0295] or ompF [EcSMS35_2191] or ompN [EcSMS35_1776] or ompC [EcSMS35_2364]

217. L-rhamnose transport via diffusion (extracellular to periplasm) (RMNtex)
   L-Rhamnose [extracellular space] <=> L-Rhamnose [periplasm]
   Genes: ompC [EcSMS35_2364] or phoE [EcSMS35_0295] or ompF [EcSMS35_2191] or ompN [EcSMS35_1776]

218. Pyridoxine transport via diffusion (extracellular) (PYDXNtex)
   Pyridoxine [extracellular space] <=> Pyridoxine [periplasm]
   Genes: ompC [EcSMS35_2364] or ompF [EcSMS35_2191] or ompN [EcSMS35_1776] or phoE [EcSMS35_0295]

219. Pyridoxal transport via diffusion (extracellular) (PYDXtex)
   Pyridoxal [extracellular space] <=> Pyridoxal [periplasm]
   Genes: ompC [EcSMS35_2364] or ompF [EcSMS35_2191] or ompN [EcSMS35_1776] or phoE [EcSMS35_0295]

220. Pyruvate transport via diffusion (extracellular to periplasm) (PYRtex)
   Pyruvate [extracellular space] <=> Pyruvate [periplasm]
   Genes: phoE [EcSMS35_0295] or ompF [EcSMS35_2191] or ompN [EcSMS35_1776] or ompC [EcSMS35_2364]

221. Quinate transport via diffusion (extracellular to periplasm) (QUIN2tex)
   Quinate [extracellular space] <=> Quinate [periplasm]
   Genes: ompC [EcSMS35_2364] or ompN [EcSMS35_1776] or phoE [EcSMS35_0295] or ompF [EcSMS35_2191]

222. Ribose 5-phosphate transport via diffusion (extracellular to periplasm) (R5Ptex)
   Alpha-D-Ribose 5-phosphate [extracellular space] <=> Alpha-D-Ribose 5-phosphate [periplasm]
   Genes: phoE [EcSMS35_0295] or ompF [EcSMS35_2191] or ompN [EcSMS35_1776] or ompC [EcSMS35_2364]

223. D-sorbitol transport via diffusion (extracellular to periplasm) (SBTtex)
   D-Sorbitol [extracellular space] <=> D-Sorbitol [periplasm]
   Genes: phoE [EcSMS35_0295] or ompF [EcSMS35_2191] or ompN [EcSMS35_1776] or ompC [EcSMS35_2364]

224. Spermidine transport via diffusion (extracellular to periplasm) (SPMDtex)
   Spermidine [extracellular space] <=> Spermidine [periplasm]
   Genes: phoE [EcSMS35_0295] or ompF [EcSMS35_2191] or ompN [EcSMS35_1776] or ompC [EcSMS35_2364]

225. Selenate transport via diffusion (extracellular to periplasm) (SELtex)
   Selenate [extracellular space] <=> Selenate [periplasm]
   Genes: ompN [EcSMS35_1776] or ompF [EcSMS35_2191] or ompC [EcSMS35_2364] or phoE [EcSMS35_0295]

226. Succinate transport via diffusion (extracellular to periplasm) (SUCCtex)
   Succinate [extracellular space] <=> Succinate [periplasm]
   Genes: phoE [EcSMS35_0295] or ompF [EcSMS35_2191] or ompN [EcSMS35_1776] or ompC [EcSMS35_2364]

227. L-serine transport via diffusion (extracellular to periplasm) (SERtex)
   L-Serine [extracellular space] <=> L-Serine [periplasm]
   Genes: phoE [EcSMS35_0295] or ompF [EcSMS35_2191] or ompN [EcSMS35_1776] or ompC [EcSMS35_2364]

228. Sucrose transport transport via diffusion (extracellular to periplasm) (SUCRtex)
   Sucrose [extracellular space] <=> Sucrose [periplasm]
   Genes: phoE [EcSMS35_0295] or ompF [EcSMS35_2191] or ompN [EcSMS35_1776] or ompC [EcSMS35_2364]

229. Sulfoaceate transport via diffusion (extracellular to periplasm) (SULFACtex)
   Sulfoacetate [extracellular space] <=> Sulfoacetate [periplasm]
   Genes: ompN [EcSMS35_1776] or ompC [EcSMS35_2364] or phoE [EcSMS35_0295] or ompF [EcSMS35_2191]

230. Shikimate transport via diffusion (extracellular to periplasm) (SKMtex)
   Shikimate [extracellular space] <=> Shikimate [periplasm]
   Genes: phoE [EcSMS35_0295] or ompF [EcSMS35_2191] or ompN [EcSMS35_1776] or ompC [EcSMS35_2364]

231. Selenite transport via diffusion (extracellular to periplasm) (SLNTtex)
   Selenite [extracellular space] <=> Selenite [periplasm]
   Genes: ompN [EcSMS35_1776] or ompF [EcSMS35_2191] or ompC [EcSMS35_2364] or phoE [EcSMS35_0295]

232. SO2 transport via diffusion (extracellular to periplasm) (SO2tex)
   Sulfur dioxide [extracellular space] <=> Sulfur dioxide [periplasm]
   Genes: phoE [EcSMS35_0295] or ompF [EcSMS35_2191] or ompN [EcSMS35_1776] or ompC [EcSMS35_2364]

233. Sulfite transport via diffusion (extracellular to periplasm) (SO3tex)
   Sulfite [extracellular space] <=> Sulfite [periplasm]
   Genes: phoE [EcSMS35_0295] or ompF [EcSMS35_2191] or ompN [EcSMS35_1776] or ompC [EcSMS35_2364]

234. D-tartrate transport via diffusion (extracellular to periplasm) (TARTRDtex)
   D-tartrate [extracellular space] <=> D-tartrate [periplasm]
   Genes: ompN [EcSMS35_1776] or ompC [EcSMS35_2364] or phoE [EcSMS35_0295] or ompF [EcSMS35_2191]

235. Tartrate transport via diffusion (extracellular to periplasm) (TARTRtex)
   L-tartrate [extracellular space] <=> L-tartrate [periplasm]
   Genes: phoE [EcSMS35_0295] or ompF [EcSMS35_2191] or ompN [EcSMS35_1776] or ompC [EcSMS35_2364]

236. Taurine transport via diffusion (extracellular to periplasm) (TAURtex)
   Taurine [extracellular space] <=> Taurine [periplasm]
   Genes: phoE [EcSMS35_0295] or ompF [EcSMS35_2191] or ompN [EcSMS35_1776] or ompC [EcSMS35_2364]

237. Sulfate transport via diffusion (extracellular to periplasm) (SO4tex)
   Sulfate [extracellular space] <=> Sulfate [periplasm]
   Genes: phoE [EcSMS35_0295] or ompF [EcSMS35_2191] or ompN [EcSMS35_1776] or ompC [EcSMS35_2364]

238. Thiocyanate transport via diffusion (extracellular to periplasm) (TCYNTtex)
   Thiocyanate [extracellular space] <=> Thiocyanate [periplasm]
   Genes: phoE [EcSMS35_0295] or ompF [EcSMS35_2191] or ompN [EcSMS35_1776] or ompC [EcSMS35_2364]

239. Thymidine transport via diffusion (extracellular to periplasm) (THMDtex)
   Thymidine [extracellular space] <=> Thymidine [periplasm]
   Genes: phoE [EcSMS35_0295] or ompF [EcSMS35_2191] or ompN [EcSMS35_1776] or ompC [EcSMS35_2364]

240. Thiamine transport via diffusion (extracellular to periplasm) (THMtex)
   Thiamin [extracellular space] <=> Thiamin [periplasm]
   Genes: phoE [EcSMS35_0295] or ompF [EcSMS35_2191] or ompN [EcSMS35_1776] or ompC [EcSMS35_2364]

241. Phospho-L-threonine transport via diffusion (extracellular to periplasm) (THRPtex)
   L-Threonine O-3-phosphate [extracellular space] <=> L-Threonine O-3-phosphate [periplasm]
   Genes: phoE [EcSMS35_0295] or ompF [EcSMS35_2191] or ompN [EcSMS35_1776] or ompC [EcSMS35_2364]

242. L-threonine transport via diffusion (extracellular to periplasm) (THRtex)
   L-Threonine [extracellular space] <=> L-Threonine [periplasm]
   Genes: phoE [EcSMS35_0295] or ompF [EcSMS35_2191] or ompN [EcSMS35_1776] or ompC [EcSMS35_2364]

243. Thymine transport via diffusion (extracellular to periplasm) (THYMtex)
   Thymine [extracellular space] <=> Thymine [periplasm]
   Genes: ompF [EcSMS35_2191] or ompN [EcSMS35_1776] or ompC [EcSMS35_2364] or phoE [EcSMS35_0295]

244. Trimethylamine N-oxide transport via diffusion (extracellular to periplasm) (TMAOtex)
   Trimethylamine N-oxide [extracellular space] <=> Trimethylamine N-oxide [periplasm]
   Genes: phoE [EcSMS35_0295] or ompF [EcSMS35_2191] or ompN [EcSMS35_1776] or ompC [EcSMS35_2364]

245. L-tryptophan transport via diffusion (extracellular to periplasm) (TRPtex)
   L-Tryptophan [extracellular space] <=> L-Tryptophan [periplasm]
   Genes: phoE [EcSMS35_0295] or ompF [EcSMS35_2191] or ompN [EcSMS35_1776] or ompC [EcSMS35_2364]

246. Thiosulfate transport via diffusion (extracellular to periplasm) (TSULtex)
   Thiosulfate [extracellular space] <=> Thiosulfate [periplasm]
   Genes: phoE [EcSMS35_0295] or ompF [EcSMS35_2191] or ompN [EcSMS35_1776] or ompC [EcSMS35_2364]

247. Trimethylamine transport via diffusion (extracellular to periplasm) (TMAtex)
   Trimethylamine [extracellular space] <=> Trimethylamine [periplasm]
   Genes: phoE [EcSMS35_0295] or ompF [EcSMS35_2191] or ompN [EcSMS35_1776] or ompC [EcSMS35_2364]

248. Tetracycline transport via diffusion (extracellular to periplasm) (TTRCYCtex)
   Tetracycline [extracellular space] <=> Tetracycline [periplasm]
   Genes: ompN [EcSMS35_1776] or ompC [EcSMS35_2364] or ompF [EcSMS35_2191] or phoE [EcSMS35_0295]

249. Tungstate transport via diffusion (extracellular to periplasm) (TUNGStex)
   Tungstate [extracellular space] <=> Tungstate [periplasm]
   Genes: ompC [EcSMS35_2364] or ompN [EcSMS35_1776] or phoE [EcSMS35_0295] or ompF [EcSMS35_2191]

250. Tyramine transport via diffusion (extracellular to periplasm) (TYMtex)
   Tyramine [extracellular space] <=> Tyramine [periplasm]
   Genes: phoE [EcSMS35_0295] or ompF [EcSMS35_2191] or ompN [EcSMS35_1776] or ompC [EcSMS35_2364]

251. Phopho-L-tyrosine transport via diffusion (extracellular to periplasm) (TYRPtex)
   Phosphotyrosine [extracellular space] <=> Phosphotyrosine [periplasm]
   Genes: ompC [EcSMS35_2364] or phoE [EcSMS35_0295] or ompF [EcSMS35_2191] or ompN [EcSMS35_1776]

252. L-tyrosine transport via diffusion (extracellular to periplasm) (TYRtex)
   L-Tyrosine [extracellular space] <=> L-Tyrosine [periplasm]
   Genes: phoE [EcSMS35_0295] or ompF [EcSMS35_2191] or ompN [EcSMS35_1776] or ompC [EcSMS35_2364]

253. Trehalose transport via diffusion (extracellular to periplasm) (TREtex)
   Trehalose [extracellular space] <=> Trehalose [periplasm]
   Genes: phoE [EcSMS35_0295] or ompF [EcSMS35_2191] or ompN [EcSMS35_1776] or ompC [EcSMS35_2364]

254. UDP-N-acetyl-D-glucosamine transport via diffusion (extracellular to periplasm) (UACGAMtex)
   UDP-N-acetyl-D-glucosamine [extracellular space] <=> UDP-N-acetyl-D-glucosamine [periplasm]
   Genes: phoE [EcSMS35_0295] or ompF [EcSMS35_2191] or ompN [EcSMS35_1776] or ompC [EcSMS35_2364]

255. UDP-D-glucuronate transport via diffusion (extracellular to periplasm) (UDPGLCURtex)
   UDP-D-glucuronate [extracellular space] <=> UDP-D-glucuronate [periplasm]
   Genes: phoE [EcSMS35_0295] or ompF [EcSMS35_2191] or ompN [EcSMS35_1776] or ompC [EcSMS35_2364]

256. UDPglucose transport via diffusion (extracellular to periplasm) (UDPGtex)
   UDPglucose [extracellular space] <=> UDPglucose [periplasm]
   Genes: phoE [EcSMS35_0295] or ompF [EcSMS35_2191] or ompN [EcSMS35_1776] or ompC [EcSMS35_2364]

257. UDP-N-acetyl-D-galactosamine transport via diffusion (extracellular to periplasm) (UDPACGALtex)
   UDP-N-acetyl-D-galactosamine [extracellular space] <=> UDP-N-acetyl-D-galactosamine [periplasm]
   Genes: phoE [EcSMS35_0295] or ompF [EcSMS35_2191] or ompN [EcSMS35_1776] or ompC [EcSMS35_2364]

258. UDPgalactose transport via diffusion (extracellular to periplasm) (UDPGALtex)
   UDPgalactose [extracellular space] <=> UDPgalactose [periplasm]
   Genes: phoE [EcSMS35_0295] or ompF [EcSMS35_2191] or ompN [EcSMS35_1776] or ompC [EcSMS35_2364]

259. UMP transport via diffusion (extracellular to periplasm) (UMPtex)
   UMP [extracellular space] <=> UMP [periplasm]
   Genes: ompF [EcSMS35_2191] or ompN [EcSMS35_1776] or ompC [EcSMS35_2364] or phoE [EcSMS35_0295]

260. Xanthosine transport via diffusion (extracellular to periplasm) (XTSNtex)
   Xanthosine [extracellular space] <=> Xanthosine [periplasm]
   Genes: phoE [EcSMS35_0295] or ompF [EcSMS35_2191] or ompN [EcSMS35_1776] or ompC [EcSMS35_2364]

261. Uracil transport via diffusion (extracellular to periplasm) (URAtex)
   Uracil [extracellular space] <=> Uracil [periplasm]
   Genes: phoE [EcSMS35_0295] or ompF [EcSMS35_2191] or ompN [EcSMS35_1776] or ompC [EcSMS35_2364]

262. L-xylulose transport via diffusion (extracellular to periplasm) (XYLUtex)
   L-Xylulose [extracellular space] <=> L-Xylulose [periplasm]
   Genes: phoE [EcSMS35_0295] or ompF [EcSMS35_2191] or ompN [EcSMS35_1776] or ompC [EcSMS35_2364]

263. Urea transport via diffusion (extracellular to periplasm) (UREAtex)
   Urea [extracellular space] <=> Urea [periplasm]
   Genes: phoE [EcSMS35_0295] or ompF [EcSMS35_2191] or ompN [EcSMS35_1776] or ompC [EcSMS35_2364]

264. D-xylose transport via diffusion (extracellular to periplasm) (XYLtex)
   D-Xylose [extracellular space] <=> D-Xylose [periplasm]
   Genes: phoE [EcSMS35_0295] or ompF [EcSMS35_2191] or ompN [EcSMS35_1776] or ompC [EcSMS35_2364]

265. Zinc (Zn+2) transport via diffusion (extracellular to periplasm) (Zn2tex)
   Zinc [extracellular space] <=> Zinc [periplasm]
   Genes: phoE [EcSMS35_0295] or ompF [EcSMS35_2191] or ompN [EcSMS35_1776] or ompC [EcSMS35_2364]

266. L-valine transport via diffusion (extracellular to periplasm) (VALtex)
   L-Valine [extracellular space] <=> L-Valine [periplasm]
   Genes: phoE [EcSMS35_0295] or ompF [EcSMS35_2191] or ompN [EcSMS35_1776] or ompC [EcSMS35_2364]

267. Xanthine transport via diffusion (extracellular to periplasm) (XANtex)
   Xanthine [extracellular space] <=> Xanthine [periplasm]
   Genes: phoE [EcSMS35_0295] or ompF [EcSMS35_2191] or ompN [EcSMS35_1776] or ompC [EcSMS35_2364]

268. XMP transport via diffusion (extracellular to periplasm) (XMPtex)
   Xanthosine 5'-phosphate [extracellular space] <=> Xanthosine 5'-phosphate [periplasm]
   Genes: phoE [EcSMS35_0295] or ompF [EcSMS35_2191] or ompN [EcSMS35_1776] or ompC [EcSMS35_2364]

269. L-phenylalanine transport via diffusion (extracellular to periplasm) (PHEtex)
   L-Phenylalanine [extracellular space] <=> L-Phenylalanine [periplasm]
   Genes: phoE [EcSMS35_0295] or ompF [EcSMS35_2191] or ompN [EcSMS35_1776] or ompC [EcSMS35_2364]

270. Phosphate transport via diffusion (extracellular to periplasm) (PItex)
   Phosphate [extracellular space] <=> Phosphate [periplasm]
   Genes: phoE [EcSMS35_0295] or ompF [EcSMS35_2191] or ompN [EcSMS35_1776] or ompC [EcSMS35_2364]

271. D-arabinose transport via diffusion (extracellular to periplasm) (DARBtex)
   D Arabinose [extracellular space] <=> D Arabinose [periplasm]
   Genes: phoE [EcSMS35_0295] or ompF [EcSMS35_2191] or ompN [EcSMS35_1776] or ompC [EcSMS35_2364]